Curien2009_Aspartate_Metabolism (BioModels BIOMD0000000212)

Organism: Arabidopsis thaliana
Publication: PMID 19455135
Annotated as: GO:0006531, KEGG ath00260

This a model described in the article:
Understanding the regulation of aspartate metabolism using a model based on measured kinetic parameters.
Curien G, Bastien O, Robert-Genthon M, Cornish-Bowden A, Cárdenas ML, Dumas R. Mol Syst Biol. 2009;5:271. Epub 2009 May 19. PMID: 19455135 , doi: 10.1038/msb.2009.29
Abstract:
The aspartate-derived amino-acid pathway from plants is well suited for analysing the function of the allosteric network of interactions in branched pathways. For this purpose, a detailed kinetic model of the system in the plant model Arabidopsis was constructed on the basis of in vitro kinetic measurements. The data, assembled into a mathematical model, reproduce in vivo measurements and also provide non-intuitive predictions. A crucial result is the identification of allosteric interactions whose function is not to couple demand and supply but to maintain a high independence between fluxes in competing pathways. In addition, the model shows that enzyme isoforms are not functionally redundant, because they contribute unequally to the flux and its regulation. Another result is the identification of the threonine concentration as the most sensitive variable in the system, suggesting a regulatory role for threonine at a higher level of integration.
The limiting rates for the tRNA synthetase reactions, V_Lys_RS, V_Thr_RS and V_Ile_RS, are all assigned a joined value, Vmax_AA_RS, to facilitate reproduction of the results in the publication. To alter these rates seperately these assignments have to be changed or removed.

Compartments: chl (size 1) GO:0009570

Species
- Aspartate: symbol Asp; initial 1500; fixed; CHEBI:17053; KEGG C00049
- AK1: initial 0.25; fixed; UniProt Q9LYU8 AK1
- Lysine: symbol Lys; initial 0; CHEBI:18019; KEGG C00047
- S-adenosyl-methionine: symbol AdoMet; initial 20; fixed; CHEBI:15414; KEGG C00019
- Aspartyl_P: symbol AspP; initial 0; CHEBI:15836; KEGG C03082
- AK2: initial 0.25; fixed; UniProt O23653 AK2
- AKI-HSDHI: symbol AKHSDHI; initial 0.63; fixed; UniProt Q9SA18 AKHSDH1
- AKII-HSDHII: symbol AKHSDHII; initial 0.63; fixed; UniProt O81852 AKHSDH2
- Threonine: symbol Thr; initial 0; CHEBI:16857; KEGG C00188
- ASADH: initial 11.6; fixed; UniProt Q9FVC4
- Aspartate semialdehyde: symbol ASA; initial 0; CHEBI:13086; KEGG C00441
- DHDPS1: initial 1.6; fixed; UniProt Q9LZX6 DHDPS1
- DHDPS2: initial 1.6; fixed; UniProt Q9FVC8 DHDPS2
- Homoserine: symbol Hser; initial 0; CHEBI:15699; KEGG C00263
- Phosphohomoserine: symbol PHser; initial 0; CHEBI:15961; KEGG C01102
- HSK: initial 4; fixed; UniProt Q9XEE0 HSK
- TS1: initial 7.4; UniProt Q9S7B5 TS1
- Phosphate: initial 10000; fixed; CHEBI:18367; KEGG C00009
- Cysteine: symbol Cys; initial 15; fixed; CHEBI:17561; KEGG C00097
- CGS: initial 0.7; fixed; UniProt P55217 CGS1
- Cystathione: symbol Cysta; initial 0; fixed; CHEBI:17755; KEGG C00542
- TD: initial 0.36; fixed; UniProt Q9ZSS6 OMR1
- Isoleucine: symbol Ile; initial 0; CHEBI:17191; KEGG C00407
- Valine: symbol Val; initial 100; fixed; CHEBI:16414; KEGG C00183
- Lys-tRNA: symbol LysTRNA; initial 0; fixed; CHEBI:16047; KEGG C01931
- Thr-tRNA: symbol ThrTRNA; initial 0; fixed; CHEBI:29163; KEGG C02992
- Ile-tRNA: symbol IleTRNA; initial 0; fixed; CHEBI:29160; KEGG C03127
- LKR: initial 0; fixed; UniProt Q9SMZ4 LKR/SDH
- Saccharopine: symbol Sacc; initial 0; fixed; CHEBI:16927; KEGG C00449
- THA: initial 0; fixed; UniProt Q9FPH3 THA2; UniProt Q8RXU4 THA1
- Glycine: symbol Gly; initial 0; fixed; CHEBI:15428; KEGG C00037

Reactions
1. Aspartate kinase 1 react.: Aspartate <=> Aspartyl_P
   modifiers: AK1 (raises the rate), Lysine (lowers the rate), S-adenosyl-methionine (lowers the rate)
   rate = c1 * AK1 * (AK1_kforward_app_exp - AK1_kreverse_app_exp * AspP) / (1 + (Lys / (AK1_Lys_Ki_app_exp / (1 + AdoMet / AK1_AdoMet_Ka_app_exp)))^AK1_nH_exp)
   with AK1_kforward_app_exp = 5.65 second^-1, AK1_kreverse_app_exp = 1.6 litre 10^-6 mole^-1 second^-1, AK1_Lys_Ki_app_exp = 550 10^-6 mole litre^-1, AK1_AdoMet_Ka_app_exp = 3.5 10^-6 mole litre^-1, AK1_nH_exp = 2
   GO:0004072, EC 2.7.2.4, KEGG R00480
2. Aspartate kinase 2 react.: Aspartate <=> Aspartyl_P
   modifiers: AK2 (raises the rate), Lysine (lowers the rate)
   rate = c1 * AK2 * (AK2_kforward_app_exp - AK2_kreverse_app_exp * AspP) / (1 + (Lys / AK2_Lys_Ki_app_exp)^AK2_nH_exp)
   with AK2_kforward_app_exp = 3.15 second^-1, AK2_kreverse_app_exp = 0.86 litre 10^-6 mole^-1 second^-1, AK2_Lys_Ki_app_exp = 22 10^-6 mole litre^-1, AK2_nH_exp = 1.1
   GO:0004072, EC 2.7.2.4, KEGG R00480
3. aspartate kinase react. (AKI-HSDHI): Aspartate <=> Aspartyl_P
   modifiers: AKI-HSDHI (raises the rate), Threonine (lowers the rate)
   rate = c1 * AKHSDHI * (AKI_kforward_app_exp - AKI_kreverse_app_exp * AspP) / (1 + (Thr / AKI_Thr_Ki_app_exp)^AKI_nH_exp)
   with AKI_kforward_app_exp = 0.36 second^-1, AKI_kreverse_app_exp = 0.15 litre 10^-6 mole^-1 second^-1, AKI_Thr_Ki_app_exp = 124 10^-6 mole litre^-1, AKI_nH_exp = 2
   GO:0004072, EC 2.7.2.4, KEGG R00480
4. aspartate kinase react. (AKII-HSDHII): Aspartate <=> Aspartyl_P
   modifiers: AKII-HSDHII (raises the rate), Threonine (lowers the rate)
   rate = c1 * AKHSDHII * (AKII_kforward_app_exp - AKII_kreverse_app_exp * AspP) / (1 + (Thr / AKII_Thr_Ki_app_exp)^AKII_nH_exp)
   with AKII_kforward_app_exp = 1.35 second^-1, AKII_kreverse_app_exp = 0.22 litre 10^-6 mole^-1 second^-1, AKII_Thr_Ki_app_exp = 109 10^-6 mole litre^-1, AKII_nH_exp = 2
   GO:0004072, EC 2.7.2.4, KEGG R00480
5. Aspartate semialdehyde dehydrogenase react.: Aspartyl_P <=> Aspartate semialdehyde
   modifier: ASADH (raises the rate)
   rate = c1 * ASADH * (ASADH_kforward_app_exp * AspP - ASADH_kreverse_app_exp * ASA)
   with ASADH_kforward_app_exp = 0.9 litre 10^-6 mole^-1 second^-1, ASADH_kreverse_app_exp = 0.23 litre 10^-6 mole^-1 second^-1
   GO:0004073, EC 1.2.1.11, KEGG R02291
6. DHDPS1 react. (composite process): Aspartate semialdehyde => Lysine
   modifiers: DHDPS1 (raises the rate), Lysine
   rate = c1 * DHDPS1_k_app_exp * DHDPS1 * ASA * 1 / (1 + (Lys / DHDPS1_Lys_Ki_app_exp)^DHDPS1_nH_exp)
   with DHDPS1_k_app_exp = 1 10^-6 mole litre^-1, DHDPS1_Lys_Ki_app_exp = 10 10^-6 mole litre^-1, DHDPS1_nH_exp = 2
   EC 4.2.1.52, EC 1.3.1.26, EC 2.6.1.83, EC 5.1.1.7, EC 4.1.1.20, GO:0009089
7. DHDPS2 react. (composite process): Aspartate semialdehyde => Lysine
   modifiers: DHDPS2 (raises the rate), Lysine
   rate = c1 * DHDPS2_k_app_exp * DHDPS2 * ASA * 1 / (1 + (Lys / DHDPS2_Lys_Ki_app_exp)^DHDPS2_nH_exp)
   with DHDPS2_k_app_exp = 1 10^-6 mole litre^-1, DHDPS2_Lys_Ki_app_exp = 33 10^-6 mole litre^-1, DHDPS2_nH_exp = 2
   EC 4.2.1.52, EC 1.3.1.26, EC 2.6.1.83, EC 5.1.1.7, EC 4.1.1.20, GO:0009089
8. homoserine dehydrogenase react. (AKI-HSDHI): Aspartate semialdehyde <=> Homoserine
   modifiers: AKI-HSDHI (raises the rate), Threonine (lowers the rate)
   rate = c1 * HSDHI_kforward_app_exp * AKHSDHI * ASA * (HSDHI_Thr_relative_residual_activity_app_exp + HSDHI_Thr_relative_inhibition_app_exp / (1 + Thr / HSDHI_Thr_Ki_app_exp))
   with HSDHI_kforward_app_exp = 0.84 litre 10^-6 mole^-1 second^-1, HSDHI_Thr_relative_residual_activity_app_exp = 0.14, HSDHI_Thr_relative_inhibition_app_exp = 0.86, HSDHI_Thr_Ki_app_exp = 400 10^-6 mole litre^-1
   GO:0004412, EC 1.1.1.3, KEGG R01775
9. homoserine dehydrogenase react. (AKII-HSDHII): Aspartate semialdehyde <=> Homoserine
   modifiers: AKII-HSDHII (raises the rate), Threonine (lowers the rate)
   rate = c1 * HSDHII_kforward_app_exp * AKHSDHII * ASA * (HSDHII_Thr_relative_residual_activity_app_exp + HSDHII_Thr_relative_inhibition_app_exp / (1 + Thr / HSDHII_Thr_Ki_app_exp))
   with HSDHII_kforward_app_exp = 0.64 litre 10^-6 mole^-1 second^-1, HSDHII_Thr_relative_residual_activity_app_exp = 0.25, HSDHII_Thr_relative_inhibition_app_exp = 0.75, HSDHII_Thr_Ki_app_exp = 8500 10^-6 mole litre^-1
   GO:0004412, EC 1.1.1.3, KEGG R01775
10. homoserine kinase react.: Homoserine => Phosphohomoserine
   modifier: HSK (raises the rate)
   rate = c1 * HSK_kcat_app_exp * HSK * Hser / (HSK_Hser_app_exp + Hser)
   with HSK_kcat_app_exp = 2.8 second^-1, HSK_Hser_app_exp = 14 10^-6 mole litre^-1
   GO:0004413, EC 2.7.1.39, KEGG R01771
11. Threonine synthase react. (TS1): Phosphohomoserine => Threonine
   modifiers: TS1 (raises the rate), Phosphate (lowers the rate), S-adenosyl-methionine (raises the rate)
   rate = c1 * TS1 * PHser * (TS1_kcatmin_exp + TS1_AdoMet_kcatmax_exp * AdoMet^TS1_nH_exp / TS1_AdoMet_Ka1_exp) / (1 + AdoMet^TS1_nH_exp / TS1_AdoMet_Ka1_exp) / (TS1_AdoMEt_Km_no_AdoMet_exp * (1 + AdoMet / TS1_AdoMet_Ka2_exp) / (1 + AdoMet / TS1_AdoMet_Ka3_exp) / (1 + AdoMet^TS1_nH_exp / TS1_AdoMet_Ka4_exp) * (1 + Phosphate / TS1_Phosphate_Ki_exp) + PHser)
   with TS1_kcatmin_exp = 0.42, TS1_AdoMet_kcatmax_exp = 3.5, TS1_AdoMet_Ka1_exp = 73 10^-6 mole^2 litre^-2, TS1_nH_exp = 2, TS1_Phosphate_Ki_exp = 1000 10^-6 mole litre^-1, TS1_AdoMEt_Km_no_AdoMet_exp = 250, TS1_AdoMet_Ka2_exp = 0.5, TS1_AdoMet_Ka3_exp = 1.09, TS1_AdoMet_Ka4_exp = 140 10^-6 mole^2 litre^-2
   GO:0004795, EC 4.2.3.1, KEGG R01466
12. Cystathionine gamma synthase react.: Phosphohomoserine => Cystathione
   modifiers: CGS (raises the rate), Cysteine (raises the rate), Phosphate (lowers the rate)
   rate = c1 * CGS * PHser * CGS_kcat_exp / (1 + CGS_Cys_Km_exp / Cys) / (CGS_Phser_Km_exp / (1 + CGS_Cys_Km_exp / Cys) * (1 + Phosphate / CGS_Phosphate_Ki_exp) + PHser)
   with CGS_kcat_exp = 30, CGS_Cys_Km_exp = 460, CGS_Phser_Km_exp = 2500, CGS_Phosphate_Ki_exp = 2000
   EC 2.5.1.48, KEGG R03260
13. Threonine deaminase react. (composite process): Threonine => Isoleucine
   modifiers: TD (raises the rate), Valine, Isoleucine
   rate = c1 * TD * Thr * TD_k_app_exp / (1 + (Ile / (TD_Ile_Ki_no_Val_app_exp + TD_Val_Ka1_app_exp * Val / (TD_Val_Ka2_app_exp + Val)))^TD_nH_app_exp)
   with TD_k_app_exp = 0.0124, TD_Ile_Ki_no_Val_app_exp = 30, TD_Val_Ka1_app_exp = 73, TD_Val_Ka2_app_exp = 615 10^-6 mole litre^-1, TD_nH_app_exp = 3
   EC 2.6.1.42, EC 4.2.1.9, EC 4.3.1.19, EC 1.1.1.86, EC 2.2.1.6, GO:0009097
14. Lys aminoacyl tRNA synthetase react. (biochemical reaction): Lysine => Lys-tRNA
   rate = c1 * V_Lys_RS * Lys / (Lys_tRNAS_Lys_Km + Lys)
   with Lys_tRNAS_Lys_Km = 25 10^-6 mole litre^-1
   GO:0004824, GO:0006430, EC 6.1.1.6, KEGG R03658
15. Thr aminoacyl tRNA synthetase react. (biochemical reaction): Threonine => Thr-tRNA
   rate = c1 * V_Thr_RS * Thr / (Thr_tRNAS_Thr_Km + Thr)
   with Thr_tRNAS_Thr_Km = 100 10^-6 mole litre^-1
   EC 6.1.1.3, KEGG R03663, GO:0006435, GO:0004812
16. Ile aminoacyl tRNA synthetase react. (biochemical reaction): Isoleucine => Ile-tRNA
   rate = c1 * V_Ile_RS * Ile / (Ile_tRNAS_Ile_Km + Ile)
   with Ile_tRNAS_Ile_Km = 20 10^-6 mole litre^-1
   EC 6.1.1.5, KEGG R03656, GO:0006428
17. Lys ketoglutarate reductase react. (biochemical reaction): Lysine => Saccharopine
   modifier: LKR (raises the rate)
   rate = c1 * LKR_kcat_exp * LKR * Lys / (LKR_Lys_Km_exp + Lys)
   with LKR_kcat_exp = 3.1 second^-1, LKR_Lys_Km_exp = 13000 10^-6 mole litre^-1
   EC 1.5.1.8, KEGG R00716, GO:0047130
18. Thr aldolase react. (cleavage): Threonine => Glycine
   modifier: THA (raises the rate)
   rate = c1 * THA_kcat_exp * THA * Thr / (THA_Thr_Km_exp + Thr)
   with THA_kcat_exp = 1.7 second^-1, THA_Thr_Km_exp = 7100 10^-6 mole litre^-1
   EC 4.1.2.5, KEGG R00751, GO:0004793

Rules and equations
- V_Lys_RS = V_AA_RS
- V_Thr_RS = V_AA_RS
- V_Ile_RS = V_AA_RS

Parameters
V_AA_RS (Vmax_AA_RS) = 0.43 10^-6 mole litre^-1 second^-1